Pathway figure: Reversed fatty acid Beta-oxidation pathway constructed in E
Paper: Advancements in genetic engineering for enhanced Polyhydroxyalkanoates (PHA) production: a comprehensive review of metabolic pathway manipulation and gene deletion strategies. Raghavendra Paduvari, et al. Bioengineered. 2025 Jan 30;16(1). PMC11784650, F4

Caption: A reversed fatty acid β-oxidation pathway constructed in E. coli. The cross marks indicate gene inactivation
